Pathway figure: Role of agrin in maintaining YAP localization under altered Extracellular matrix ECM and cell geometrical shapes
Paper: Linking Extracellular Matrix Agrin to the Hippo Pathway in Liver Cancer and Beyond. Sayan Chakraborty, et al. Cancers (Basel). 2018 Feb;10(2):45. PMC5836077, Figure 2
Automatic matches of the figure's words to Homo sapiens gene names (unchecked): TCF23, YY1AP1, AGRN
